EC 3.5.2.15: cyanuric acid amidohydrolase (BRENDA)
Reaction: cyanuric acid + H2O = 1-carboxybiuret
Class: Hydrolases > Acting on carbon-nitrogen bonds, other than peptide bonds > In cyclic amides
Synonyms: CAH, cyanurate amidase, s-triazine ring-cleavage enzyme, trzD gene product, amidase, cyanurate, AtzD, TrzD, cyanuric acid hydrolase
MetaCyc pathways: cyanuric acid degradation I; cyanuric acid degradation II

Protein:
- Klebsiella pneumoniae, Klebsiella pneumoniae 99, Gordonia rubripertincta, Gordonia rubripertincta DSM 10347 / NRRLB-15444R, Hormodendrum sp., Klebsiella pneumoniae 90, Penicillium spp., Sporothrix schenckii, Acidovorax citrulli, Acidovorax citrulli 12227, Moorella thermoacetica [Cook 1985, Eaton 1991a, Cook 1987, Seffernick 2012, Yeom 2015]
- NRRLB-12227; Pseudomonas sp., Pseudomonas sp. A [Karns 1999]
- atrazine-degrading bacterial isolate; Cupriavidus basilensis [Radosevich 1995]
- i.e. Ralstonia basilensis (strain M91-3); Cupriavidus basilensis [Stamper 2005]
- strain D, NRRLB-12228 and strain A, NRRLB-12227; Pseudomonas sp. [Cook 1985, Eaton 1991a]
- strain F, NRRLB-12229: produces much more slime than strain D; strain D, NRRLB-12228 and strain A, NRRLB-12227; Pseudomonas sp. [Cook 1987]
- wild-type and mutants; Klebsiella pneumoniae, Klebsiella pneumoniae 99, Pseudomonas sp., Pseudomonas sp. A [Karns 1997, Eaton 1991b]
- atzD (P58329); Pseudomonas sp., Pseudomonas sp. ADP, Pseudomonas sp. ADP DSM 11735 [Seffernick 2012, Peat 2013, Esquirol 2018, Yeom 2015]
- Moth_2120 (Q2RGM7); Moorella thermoacetica [Yeom 2015]
- trzD (P0A3V4); Enterobacter cloacae [Bera 2017]

Natural substrates and products:
- involved in a pathway by which herbicides or pesticides based on the symmetrical triazine ring, s-triazine, including atrazine, 2-chloro-4-(ethylamino)-6-(isopropylamino)-1,3,5-triazine, are degraded in bacteria; Pseudomonas sp., Klebsiella pneumoniae, Klebsiella pneumoniae 99, Pseudomonas sp. A, Cupriavidus basilensis, Gordonia rubripertincta, Klebsiella pneumoniae 90, Gordonia rubripertincta DSM 10347 / NRRLB-15444R [Cook 1985, Karns 1997, Karns 1999, Eaton 1991a, Eaton 1991b, Radosevich 1995, Cook 1987]
- involved in metabolism of s-triazine ring structure, component of several important herbicides, including atrazine; Pseudomonas sp., Klebsiella pneumoniae, Klebsiella pneumoniae 99, Pseudomonas sp. A, Cupriavidus basilensis, Gordonia rubripertincta, Klebsiella pneumoniae 90, Gordonia rubripertincta DSM 10347 / NRRLB-15444R [Cook 1985, Karns 1997, Karns 1999, Eaton 1991a, Eaton 1991b, Radosevich 1995, Cook 1987]
- one step in the six-step pathway for metabolism of melamine; Pseudomonas sp., Pseudomonas sp. A [Eaton 1991b]
- cyanuric acid + H2O -> biuret + CO2 (1,3,5-triazine-2,4,6(1H,3H,5H)-trione); Pseudomonas sp., Klebsiella pneumoniae, Klebsiella pneumoniae 99, Pseudomonas sp. A, Cupriavidus basilensis, Gordonia rubripertincta, Sporothrix schenckii, Penicillium spp., Hormodendrum sp., Klebsiella pneumoniae 90, Gordonia rubripertincta DSM 10347 / NRRLB-15444R [Cook 1985, Karns 1997, Karns 1999, Eaton 1991a, Eaton 1991b, Radosevich 1995, Cook 1987]
- cyanuric acid + H2O -> biuret + CO2 (2,4,6-trihydroxy-1,3,5-triazine); Pseudomonas sp., Klebsiella pneumoniae, Klebsiella pneumoniae 99, Pseudomonas sp. A, Cupriavidus basilensis, Gordonia rubripertincta, Sporothrix schenckii, Penicillium spp., Hormodendrum sp., Klebsiella pneumoniae 90, Gordonia rubripertincta DSM 10347 / NRRLB-15444R [Cook 1985, Karns 1997, Karns 1999, Eaton 1991a, Eaton 1991b, Radosevich 1995, Cook 1987]
- cyanuric acid + H2O -> biuret + CO2 (2,4,6-trihydroxy-s-triazine); Pseudomonas sp., Klebsiella pneumoniae, Klebsiella pneumoniae 99, Cupriavidus basilensis, Gordonia rubripertincta, Sporothrix schenckii, Penicillium spp., Hormodendrum sp., Klebsiella pneumoniae 90, Gordonia rubripertincta DSM 10347 / NRRLB-15444R [Cook 1985, Karns 1997, Karns 1999, Eaton 1991a, Eaton 1991b, Radosevich 1995, Cook 1987]
- cyanuric acid + H2O -> biuret + CO2 (first enzyme of degradative pathway of cyanuric acid); Pseudomonas sp., Klebsiella pneumoniae [Cook 1985, Karns 1997, Karns 1999, Eaton 1991a, Eaton 1991b]
- cyanuric acid + H2O -> biuret + CO2 (fourth step in the six-step pathway for metabolism of melamine); Pseudomonas sp. [Eaton 1991b]
- cyanuric acid + H2O -> biuret + CO2 (herterocyclic ring cleavage); Pseudomonas sp., Klebsiella pneumoniae, Cupriavidus basilensis, Gordonia rubripertincta, Sporothrix schenckii, Penicillium spp., Hormodendrum sp. [Cook 1985, Karns 1997, Karns 1999, Eaton 1991a, Eaton 1991b, Radosevich 1995, Cook 1987]
- cyanuric acid + H2O -> biuret + CO2 (involved in a pathway by which herbicides or pesticides based on the symmetrical triazine ring, s-triazine, including atrazine, 2-chloro-4-(ethylamino)-6-(isopropylamino)-1,3,5-triazine, are degraded in bacteria); Pseudomonas sp., Klebsiella pneumoniae, Cupriavidus basilensis [Cook 1985, Karns 1997, Karns 1999, Eaton 1991a, Eaton 1991b, Radosevich 1995]
- cyanuric acid + H2O -> biuret + CO2 (involved in metabolism of s-triazine ring structure, component of several important herbicides, including atrazine); Pseudomonas sp., Klebsiella pneumoniae, Cupriavidus basilensis [Cook 1985, Karns 1997, Karns 1999, Eaton 1991a, Eaton 1991b, Radosevich 1995]

Substrates and products:
- hypothetical reaction mechanism consistent with a Ser85 nucleophile. Lys42 is a general base, activating Ser85 and promoting formation of a tetrahedral intermediate between Ser85 and the closest substrate carbonyl carbon, this then resolves into the acyl:enzyme intermediate following ring opening. Thereafter, a solvent water molecule is required to hydrolyse the acyl intermediate and regenerate the serine, liberating carboxybiuret; Pseudomonas sp. [Peat 2013]
- strain A, high substrate specificity, no activity with any other s-triazine or hydroxypyrimidine compound; Pseudomonas sp., Pseudomonas sp. A [Karns 1999]
- strain A, no activity with ammeline, 2,4-diamino-6-hydroxy-s-triazine, ammelide, 2-amino-4,6-dihydroxy-s-triazine, uracil, 2,4-dihydroxypyrimidine, 5,6-dihydrouracil, cytosine, 4-amino-2-hydroxypyrimidine, 2,4,5-trihydroxypyrimidine and barbituric acid, 2,4,6-trihydroxypyrimidine; Pseudomonas sp., Pseudomonas sp. A [Karns 1999]
- cyanuric acid + H2O -> 1-carboxybiuret; Pseudomonas sp. ADP, Pseudomonas sp. ADP DSM 11735, Acidovorax citrulli, Pseudomonas sp., Moorella thermoacetica, Acidovorax citrulli 12227 [Esquirol 2018, Yeom 2015]
- cyanuric acid + H2O -> biuret + CO2 (heterocyclic ring cleavage); Pseudomonas sp., Klebsiella pneumoniae, Cupriavidus basilensis, Gordonia rubripertincta, Sporothrix schenckii, Penicillium spp., Hormodendrum sp. [Cook 1985, Karns 1997, Karns 1999, Eaton 1991a, Eaton 1991b, Radosevich 1995, Cook 1987]
- cyanuric acid + H2O -> biuret + CO2 (high substrate specificity); Pseudomonas sp., Pseudomonas sp. A [Karns 1999]
- cyanuric acid + H2O -> carboxybiuret (product: product spontaneously decarboxylates to give biuret and CO2. Therefore cyanuric acid hydrolase and barbiturase catalyze completely analogous reactions); Moorella thermoacetica, Acidovorax citrulli, Pseudomonas sp., Acidovorax citrulli 12227 [Seffernick 2012]

Metals and ions:
- strain A, divalent cations not required, although the possibility that a tightly bound metal ion is present in enzyme cannot be ruled out, no metal analysis of enzyme is performed directly; Pseudomonas sp. [Karns 1999]
- strain A, no effect, no activation by 1 mM Mg2+ or 1 mM Mn2+ as either sulfate or chloride salts; Pseudomonas sp. [Karns 1999]

Inhibitors (-):
- strain A, no inhibition by 0.05 mM of ammeline, 2,4-diamino-6-hydroxy-s-triazine, ammelide, 2-amino-4,6-dihydroxy-s-triazine, uracil, 2,4-dihydroxypyrimidine, 5,6-dihydrouracil, cytosine, 4-amino-2-hydroxypyrimidine, 2,4,5-trihydroxypyrimidine; strain A, no inhibition by 1 mM EDTA, 1 mM Mg2+ or 1 mM Mn2+ as either sulfate or chloride salts; Pseudomonas sp. [Karns 1999]
- Barbituric acid (2,4,6-trihydroxypyrimidine, strong competitive inhibitor, Ki less than 0.0001 mM); Pseudomonas sp. [Karns 1999]
- Co2+ (strain A, 1 mM: slight inhibition); Pseudomonas sp. [Karns 1999]
- Cu2+ (strain A, 1 mM: slight inhibition); Pseudomonas sp. [Karns 1999]
- Fe2+ (strain A, 1 mM: slight inhibition); Pseudomonas sp. [Karns 1999]
- Zn2+ (strain A, 1 mM: 100fold inhibition); Pseudomonas sp. [Karns 1999]

KM:
- strain A, kinetic analyses and kinetic data; Pseudomonas sp. [Karns 1999]
- strain D, kinetic studies; Pseudomonas sp. [Cook 1985]
- 0.023 mM for cyanuric acid (pH 8.0, 22°C); Pseudomonas sp. [Seffernick 2012]
- 0.05 mM for cyanuric acid (strain A, pH 8.0); Pseudomonas sp. [Karns 1999]
- 0.058 mM for cyanuric acid (pH 8.0, 22°C); Acidovorax citrulli [Seffernick 2012]
- 0.11 mM for cyanuric acid (pH 8.0, 22°C); Moorella thermoacetica [Seffernick 2012]
- 0.35 mM for cyanuric acid (pH 9, 22°C, purified from Pseudomonas sp. ADP); Pseudomonas sp. ADP [Esquirol 2018]

kcat:
- 10.6 s-1 for cyanuric acid (pH 8.0, 22°C); Moorella thermoacetica [Seffernick 2012]
- 14.2 s-1 for cyanuric acid (pH 8.0, 22°C); Acidovorax citrulli [Seffernick 2012]
- 15.5 s-1 for cyanuric acid (pH 9, 22°C, purified from Pseudomonas sp. ADP); Pseudomonas sp. ADP [Esquirol 2018]
- 250 s-1 for cyanuric acid (strain A, pH 8.0); Pseudomonas sp. [Karns 1999]
- 73 s-1 for cyanuric acid (pH 8.0, 22°C); Pseudomonas sp. [Seffernick 2012]

kcat/KM:
- 100 mM-1 s-1 for cyanuric acid (pH 8.0, 22°C); Moorella thermoacetica [Seffernick 2012]
- 2500 mM-1 s-1 for cyanuric acid (pH 8.0, 22°C); Acidovorax citrulli [Seffernick 2012]
- 3200 mM-1 s-1 for cyanuric acid (pH 8.0, 22°C); Pseudomonas sp. [Seffernick 2012]
- 48 mM-1 s-1 for cyanuric acid (pH 9, 22°C, purified from Pseudomonas sp. ADP); Pseudomonas sp. ADP [Esquirol 2018]

Specific activity:
- 109.5 µmol/min/mg (strain A, from recombinant Escherichia coli containing trzD gene); Pseudomonas sp. [Karns 1999]

Function:
- metabolism (cyanuric acid is a metabolic intermediate of s-triazines, such as atrazine (a common herbicide) and melamine (used in resins and plastics). Cyanuric acid is mineralized to ammonia and carbon dioxide by the soil bacterium Pseudomonas sp. strain ADP via three hydrolytic enzymes , AtzD, AtzE, and AtzF); Pseudomonas sp. ADP [Esquirol 2018]

Subunits:
- pentamer; Cupriavidus basilensis [Stamper 2005]
- tetramer (or pentamer, x * 44000 + x * 33000, the native enzyme has two forms of different sizes: 204000 Da and 160000 Da. Each is a tetramer or pentamer of 44000 Da and 33000 Da subunits, respectively); Cupriavidus basilensis [Stamper 2005]
- tetramer (strain A, 4 * 39400, calculated from DNA sequence); Pseudomonas sp. [Karns 1999]
- tetramer (strain A, 4 * 40000, SDS-PAGE); Pseudomonas sp. [Karns 1999]

Molecular weight:
- 160000 Da (the native enzyme has two forms of different sizes: 204000 Da and 160000 Da); Cupriavidus basilensis [Stamper 2005]
- 185000 Da (strain A, SW300 gel filtration); Pseudomonas sp. [Karns 1999]
- 204000 Da (the native enzyme has two forms of different sizes: 204000 Da and 160000 Da); Cupriavidus basilensis [Stamper 2005]
- 33000 Da (or pentamer, x * 44000 + x * 33000, the native enzyme has two forms of different sizes: 204000 Da and 160000 Da. Each is a tetramer or pentamer of 44000 Da and 33000 Da subunits, respectively); Cupriavidus basilensis [Stamper 2005]
- 39400 Da (strain A, 4 * 39400, calculated from DNA sequence); Pseudomonas sp. [Karns 1999]
- 40000 Da (strain A, 4 * 40000, SDS-PAGE); Pseudomonas sp. [Karns 1999]
- 44000 Da (or pentamer, x * 44000 + x * 33000, the native enzyme has two forms of different sizes: 204000 Da and 160000 Da. Each is a tetramer or pentamer of 44000 Da and 33000 Da subunits, respectively); Cupriavidus basilensis [Stamper 2005]

pH optimum:
- 7 (assay at); Klebsiella pneumoniae [Karns 1997]
- 8-8.5 (strain A); Pseudomonas sp. [Karns 1999]

Temperature optimum:
- 45-50 °C (strain A); Pseudomonas sp. [Karns 1999]

Storage:
- 4°C, stable for many days, strain D; Pseudomonas sp. [Cook 1985]

Crystal structure:
- crystallized with its natural substrate cyanuric acid by hanging drop, vapor-diffusion experiment in which equal volume of protein (12 mg/ml concentration) and reservoir solution are mixed and allowed to equilibrate against the reservoir at 20 °C. Crystal structure at 2.19 A resolution shows a large displacement of the catalytic lysine (Lys163) in domain 2 away from the active site core, whereas the two other active site lysines from the two other domains are not able to move; Enterobacter cloacae [Bera 2017]
- Toblerone fold. Product of concatenation of three proteins of YjdF fold. PDB IDs 4BVT, 4BVS, 4BVR, 4BVQ, native enzyme and in complex with melamine, barbituric acid, and cyanuric acid and Xe-derivative, to 1.9, 2.6, 3.1, 2.6 and 2.55 A resolution, respectively. The AtzD monomer, active site and substrate all possess threefold rotational symmetry, to the extent that the active site possesses three potential SerLys catalytic dyads. A single catalytic dyad, Ser85Lys42, is hypothesized, based on biochemical evidence and crystallographic data; Pseudomonas sp. [Peat 2013]

Cloning:
- expression in Escherichia coli; Moorella thermoacetica, Acidovorax citrulli, Pseudomonas sp. [Seffernick 2012]
- full-length trzD gene, cloned in pET28b(+)vector6, expressed in Escherichia coli BL21 (DE3); Enterobacter cloacae [Bera 2017]
- recombinantly expressed in Escherichia coli; Acidovorax citrulli, Pseudomonas sp., Moorella thermoacetica [Yeom 2015]
- strain 99, cloning large conjugal plasmid pPDL12, carrying the genes encoding the s-triazine degradation pathway, including the trzD gene encoding cyanuric acid amidohydrolase in Klebsiella planticola ATCC 33531, expression in Klebsiella planticola ATCC 33531; Klebsiella pneumoniae [Karns 1997]
- strain 99, trzD gene encoding cyanuric acid amidohydrolase expression in Escherichia coli LE392; Klebsiella pneumoniae [Eaton 1991a]
- strain A and D, trzD gene encoding cyanuric acid amidohydrolase expression in Escherichia coli LE392; Pseudomonas sp. [Eaton 1991a]
- strain A, expression and overproduction in Escherichia coli DH5-alpha, BRL; Pseudomonas sp. [Karns 1999]
- strain A, expression in Escherichia coli LE392; Pseudomonas sp. [Eaton 1991b]

Purification:
- partial, strain D, NRRLB-12228; Pseudomonas sp. [Cook 1985]
- strain A, NRRLB-12227, from recombinant Escherichia coli DH5-alpha containing the cloned trzD gene; Pseudomonas sp. [Karns 1999]

Application:
- agriculture (cleavage of the s-triazine ring is an important step in the mineralization of s-triazine compounds, extensive used as herbicides or pesticides in agriculture worldwide, and hence in their complete removal from environment); Klebsiella pneumoniae, Pseudomonas sp. [Karns 1997, Karns 1999, Eaton 1991b, Cook 1987]
- agriculture (one step in complete mineralization of s-triazines in herbicide-contaminated soils and wastewater); Cupriavidus basilensis [Radosevich 1995]
- environmental protection (cyanuric acid hydrolases are of industrial importance because of their use in aquatic recreational facilities to remove cyanuric acid, a stabilizer for the chlorine. Degradation of excess cyanuric acid is necessary to maintain chlorine disinfection in the waters); Enterobacter cloacae [Bera 2017]
- environmental protection (di- and trichloroisocyanuric acids are widely used as water disinfection agents, but cyanuric acid accumulates with repeated additions and must be removed to maintain free hypochlorite for disinfection. The study describes the development of methods for using a cyanuric acid-degrading enzyme contained within nonliving cells that are encapsulated within a porous silica matrix); Acidovorax citrulli, Pseudomonas sp. [Yeom 2015]
- environmental protection (di- and trichloroisocyanuric acids are widely used as water disinfection agents, but cyanuric acid accumulates with repeated additions and must be removed to maintain free hypochlorite for disinfection. The study describes the development of methods for using a cyanuric acid-degrading enzyme contained within nonliving cells that are encapsulated within a porous silica matrix. The optimum enzyme for these purposes was found to be the cyanuric acid hydrolase from Moorella thermoacetica. A water-recycling, flowthrough system is constructed and shown to be effective in removing 10 mM M cyanuric acid, a concentration well above that encountered in real-world disinfection processes); Moorella thermoacetica [Yeom 2015]

Names used:
- AtzD; Pseudomonas sp., Pseudomonas sp. ADP [Seffernick 2012, Esquirol 2018, Yeom 2015]
- CAH; Moorella thermoacetica [Yeom 2015]
- cyanuric acid hydrolase; Enterobacter cloacae [Bera 2017]
- TrzD; Acidovorax citrulli, Enterobacter cloacae [Seffernick 2012, Yeom 2015, Bera 2017]

References:
[Cook 1985] Cook, A.M.; Beilstein, P.; Grossenbacher, H.; Hutter, R. Ring cleavage and degradative pathway of cyanuric acid in bacteria (1985), Biochem. J., 231, 25-30.
[Karns 1997] Karns, J.S.; Eaton, R.W. Genes encoding s-triazine degradation are plasmid-borne in Klebsiella pneumoniae strain 99 (1997), J. Agric. Food Chem., 45, 1017-1022.
[Karns 1999] Karns, J.S. Gene sequence and properties of an s-triazine ring-cleavage enzyme from Pseudomonas sp. strain NRRLB-12227 (1999), Appl. Environ. Microbiol., 65, 3512-3517.
[Eaton 1991a] Eaton, R.W.; Karns, J.S. Cloning and comparison of the DNA encoding ammelide aminohydrolase and cyanuric acid amidohydrolase from three s-triazine-degrading bacterial strains (1991), J. Bacteriol., 173, 1363-1366.
[Eaton 1991b] Eaton, R.W.; Karns, J.S. Cloning and analysis of s-triazine catabolic genes from Pseudomonas sp. strain NRRLB-12227 (1991), J. Bacteriol., 173, 1215-1222.
[Radosevich 1995] Radosevich, M.; Traina, S.J.; Hao, Y.L.; Tuovinen, O.H. Degradation and mineralization of atrazine by a soil bacterial isolate (1995), Appl. Environ. Microbiol., 61, 297-302.
[Cook 1987] Cook, A.M. Biodegradation of s-triazine xenobiotics (1987), FEMS Microbiol. Rev., 46, 93-116.
[Stamper 2005] Stamper, D.M.; Krzycki, J.A.; Nicomrat, D.; Traina, S.J.; Tuovinen, O.H. Ring-cleaving cyanuric acid amidohydrolase activity in the atrazine-mineralizing Ralstonia basilensis M91-3 (2005), Biocatal. Biotransform., 23, 387-396.
[Seffernick 2012] Seffernick, J.L.; Erickson, J.S.; Cameron, S.; Cho, S.; Dodge, A.G.; Richman, J.; Sadowsky, M.J.; Wackett, L.P. Defining the cyanuric acid hydrolase (AtzD)/barbiturase protein family: Sequences and Reactions (2012), J. Bacteriol., 194, 4579-4588.
[Peat 2013] Peat, T.S.; Balotra, S.; Wilding, M.; French, N.G.; Briggs, L.J.; Panjikar, S., Cowieson, N.; Newman, J.; Scott, C. Cyanuric acid hydrolase: evolutionary innovation by structural concatenation (2013), Mol. Microbiol., 88, 1149-1163.
[Esquirol 2018] Esquirol, L.; Peat, T.S.; Wilding, M.; Liu, J.W.; French, N.G.; Hartley, C.J.; Onagi, H.; Nebl, T.; Easton, C.J.; Newman, J.; Scott, C. An unexpected vestigial protein complex reveals the evolutionary origins of an s-triazine catabolic enzyme (2018), J. Biol. Chem., 293, 7880-7891 .
[Yeom 2015] Yeom, S.; Mutlu, B.; Aksan, A.; Wackett, L. Bacterial cyanuric acid hydrolase for water treatment (2015), Appl. Environ. Microbiol., 81, 6660-6668 .
[Bera 2017] Bera, A.; Aukema, K.; Elias, M.; Wackett, L. Structure of the cyanuric acid hydrolase TrzD reveals product exit channel (2017), Sci. Rep., 7, 45277 .